A biochemical reaction

[Equation]
Stemmadenine + Acetyl-CoA <=> Stemmadenine acetate + CoA

[Compounds]
CoA (C00010, C21H36N7O16P3S)
Acetyl-CoA (C00024, C23H38N7O17P3S)
Stemmadenine (C11691, C21H26N2O3)
Stemmadenine acetate (C22933, C23H28N2O4)

The reaction described above: acetyl-CoA:stemmadenine O-acetyltransferase
KEGG reaction R13343

[Enzymes]
stemmadenine O-acetyltransferase (EC 2.3.1.323)

[Orthologs]
stemmadenine O-acetyltransferase (SAT, K27791)
